Candidate Homo sapiens genes, from OCR of the figure and alias matching: APC, LCK, CD44, FAS, IL7R, CASP8, ZAP70, CD28, CD69
Candidate Mus musculus genes, from OCR of the figure and alias matching: Apc, Lck, Cd44, Fas, Il7r, ag, Casp8, Zap70, Cd28, Cd69

Caption: CD44 potentiates T cell activation, expansion, contraction, and maintenance of memory cells. Besides playing a pivotal role during recruitment, CD44 ligation affects T cell memory function by augmenting activation (A), ensuring survival (B), and regulating homeostasis (C) to facilitate maximum expansion following challenge (D). Following recognition of Ag via TCR, CD44 affinity and expression are upregulated and it localizes with the TCR signaling complex in the immunological synapse where it receives signals from HA presented by CD44 expressed on DCs (panel 1). CD44 ligation contributes to and enhances signal transduction in the context of TCR engagement by increasing the availability of Lck for downstream engagement of ZAP-70, which transmits the signals necessary for T cell activation. Signaling events in the primary response to infections can profoundly affect the generation and maintenance of T cell memory (panel 2). HA binding to CD44 can induce a survival signal via the PI3K/Akt pathway, which may inhibit apoptosis during contraction by interfering with cell death either through direct obstruction of Fas to prevent DISC assembly and caspase 8 activation or by affecting Fas signaling itself. Although differences in the capacity of LMW versus HMW HA to elicit CD44-mediated signaling in T cells has not been carefully investigated, recent studies suggest that HMW (red bar), but not LMW (green bar), HA (A–D) can upregulate the transcription factor FoxP3 in Tregs cells via CD44 signaling (panel 3). CD44-regulated FoxP3 expression was linked to a greater capacity for IL-10 production and the development of surface TGF-β1 expression, which are important for their regulatory function. We hypothesize that effector T cells are more likely to respond to LMW HA generated during inflammation. Furthermore, during homeostasis, we envision that HA binding by CD44 elicits enhanced survival due to engagement of Lck (panel 4). CD44 signaling may increase the responsiveness of IL-7Rα by making more Lck available leading to IL-7-mediated upregulation of Bcl-2 via Stat5 signaling. Thus, CD44 could have a global function in regulating the transition of effector cells to memory cells, as well as in maintaining memory T cells that exceeds its roles in migration and motility.
Paper: Regulation of Antigen-Experienced T Cells: Lessons from the Quintessential Memory Marker CD44. Bas J. G. Baaten, et al. Front Immunol. 2012;3:23. PMC3342067, F4
Pathway figure: CD44 potentiates T cell activation, expansion, contraction, and maintenance of memory cells
